Relations of Homo sapiens MPHOSPH10 in PhosphoSitePlus, through Pathway Commons

MPHOSPH10 has its phosphorylation controlled by AURKB [PMID 22267324].